A compound

Properties:
Formula: C20H32O
Exact mass: 288.2453
Mol weight: 288.47

Reactions:
ent-Kaurene + [Reduced NADPH---hemoprotein reductase] + Oxygen <=> this compound + [Oxidized NADPH---hemoprotein reductase] + H2O (R06291, EC 1.14.14.86)
this compound + [Reduced NADPH---hemoprotein reductase] + Oxygen <=> Kaur-16-en-18-al + [Oxidized NADPH---hemoprotein reductase] + 2 H2O (R06292, EC 1.14.14.86)

Pathways:
Diterpenoid biosynthesis (map00904)
Metabolic pathways (map01100)
Biosynthesis of secondary metabolites (map01110)

Modules:
Gibberellin A12 biosynthesis, plants, GAPP => GA12 (M00927)
Gibberellin A1 biosynthesis, GGPP => GA1 (M00929)

Classification:
Lipids > PR  Prenol lipids > PR01 Isoprenoids > PR0104 C20 isoprenoids (diterpenes) > PR010413 Kaurane and phyllocladane diterpenoids
Phytochemical compounds > Terpenoids > Diterpenoids (C20) > Kaurenes

Name of this compound: Kaur-16-en-18-ol
KEGG compound C11872
Also called: (-)-Kaur-16-en-18-ol; Kaurenol; ent-Kaur-16-en-19-ol

Cross-references:
CAS: 2300-11-0
PubChem: 14034
ChEBI: 29611
KNApSAcK: C00007360
J-GLOBAL: J440.124G
